Organism: Homo sapiens

Regulation collected from pathway and interaction resources:
- CDK8 (Cyclin-dependent kinase 8) inhibits [this gene product] [HINT, REACH, SIGNOR; PMID 19047373, 20098423, 23746844, 26496610, 29568061, 32707033, 33961781, 33444446, 29212878]
- CUL1+FBXW7+SKP1 complex inhibits [this gene product] [SIGNOR; PMID 23322298]
- FBXW7 (F-box/WD repeat-containing protein 7) inhibits [this gene product] [SIGNOR; PMID 23322298]
- E2F4 (Transcription factor E2F4) regulates transcription of [this gene product] [HTRIdb; PMID 17531812]
- FOXP3 (Forkhead box protein P3) regulates transcription of [this gene product] [HTRIdb; PMID 20554955]
- hsa-miR-208a-3p targets the mRNA of [this gene product] [miR2Disease, miRTarBase; PMID 17379774]
- Binding partners, no direction known: CCNC [HINT, SPIKE; PMID 19047373, 33961781, 17290221]; CDK19 [HINT, SPIKE; PMID 23746844, 32707033, 33961781, 17145710]; MED10 [HINT, SPIKE; PMID 14576168, 15175163, 33961781, 35271311, 17145710]; MED12 [HINT, HPRD; PMID 26496610, 33961781, 15175163]; MED19 [HINT, SPIKE; PMID 14576168, 15175163, 21729782, 33961781, 35271311, 17145710]; MED23 [HINT, HPRD, IntAct, SPIKE; PMID 33961781, 12421765, 17145710]; MED26 [HINT, SPIKE; PMID 15175163, 21729782, 17145710]; MED29 [HINT, SPIKE; PMID 15175163, 15989967, 33961781, 35271311, 17145710]; MED4 [HINT, Lit-BM-17; PMID 25281560, 33961781, 35271311, 12421765]; MED9 [HINT, HPRD, SPIKE; PMID 14638676, 15175163, 35271311, 17145710]

Intercellular roles and location: intracellular

Target: MED13
Identifier: Q9UHV7
Protein name: Mediator of RNA polymerase II transcription subunit 13